Regulon: GbsR (YuaC) regulon
Species: Bacillus pumilus SAFR-032
Database: RegPrecise 3
Biological process: Glycine betaine synthesis
Effector: Choline
Regulator family: MarR
Regulator locus tag: BPUM_2736
Regulog: GbsR (YuaC) - Bacillales
Regulator type: Transcription factor
Regulation mode: repressor
Size: 2 genes in 1 operons
Method: comparative genomics reconstruction; positions are relative to the first gene's start codon

Regulated operons:
Operon gbsA-gbsB
  Site: GTTAAATTTTTATTTAAC at -53 (score 6.4)
  gbsA (BPUM_2735): Betaine aldehyde dehydrogenase (EC 1.2.1.8)
  gbsB (BPUM_2734): Choline dehydrogenase
